Amphetamine aspartate monohydrate
KEGG drug D11622

[Properties]
- Formula: (C9H13N)2. C4H7NO4. H2O
- Exact mass: 421.2577
- Mol weight: 421.53

[Efficacy]
- Stimulant (central)

[Targets]
- SLC18A2 (VMAT2)
- SLC6A2 (NAT1)
- SLC6A3 (DAT1)

[Pathways of the targets]
- Synaptic vesicle cycle (hsa04721)
- Serotonergic synapse (hsa04726)
- Dopaminergic synapse (hsa04728)
- Amphetamine addiction (hsa05031)

[Classification]
- Target-based classification of drugs > Transporters > Solute carrier family > SLC6 > SLC6A2 (NAT1)
- Target-based classification of drugs > Transporters > Solute carrier family > SLC6 > SLC6A3 (DAT1)
- Target-based classification of drugs > Transporters > Solute carrier family > SLC18 > SLC18A2 (VMAT2)

[Comment]
- Product (mixture): D11624<US>

[Cross-references]
- CAS: 851591-76-9
- PubChem: 405226489
